Candidate Homo sapiens genes, from OCR of the figure and alias matching: ITPR1

Caption: Penicillin biosynthetic pathway. Steps of the penicillin biosynthetic pathway, indicating in red letters the precursors, intermediates and final product. The enzymes/genes are shown at the right side. A peroxisome is shown as a green circle in which the last enzymes of the pathway are included. In the peroxisomal membrane a blue ellipse indicates the PenM protein involved in isopenicillin N transport, and an orange ellipse shows the PaaT protein for phenylacetic acid import into the peroxisomes
Paper: Transport systems, intracellular traffic of intermediates and secretion of β-lactam antibiotics in fungi. Juan F. Martín. Fungal Biol Biotechnol. 2020;7:6. PMC7183595, Fig. 1
Pathway figure: Penicillin biosynthetic pathway
